Adipogenesis and fat deposition and their regulation at the transcriptional and post-transcriptional level in the chicken adipocyte
Molecular Regulation of Lipogenesis, Adipogenesis and Fat Deposition in Chicken. Sara Nematbakhsh, et al. Genes (Basel). 2021 Mar;12(3):414. PMC8002044, F2

Schematic representation of adipogenesis and fat deposition and their regulation at the transcriptional and post-transcriptional level in the chicken adipocyte. Several regulatory factors, including hormones (green boxes), transcriptional factors (blue boxes), miRNAs (red boxes), and their target genes, controlling adipogenesis and fat deposition in chicken. 1—Adipogenesis (orange boxes) is the process of differentiation in which mesenchymal cells turn into mature adipocytes. 2—The fatty acids released from VLDL can penetrate adipocytes, which inside adipocytes resynthesized into TG and deposited. Accumulated fat in chicken adipose tissue consists of TG either from plasma VLDL (source 1) or from dietary fats (portomicrons) (source 2). 3—The presence of exogenous fatty acids (from VLDL or diet) is vital for regulating the expression of peroxisome proliferator-activated receptor-γ (PPARγ). 4—The blue boxes revealed the sequence of transcriptional factors controlling adipogenesis; the early transcriptional regulators, including CCAAT/Enhancer binding-protein (C/EBPβ and C/EBPδ) express and stimulate the key transcription factors, including PPARγ and C/EBPα which at terminal differentiation stage, regulate the transcriptional regulation of a variety of adipocyte-associated genes, such as lipoprotein lipase (LPL), fatty-acid-binding proteins (FABP), cluster of differentiation 36 (CD36), and adiponectin, C1Q and collagen domain-containing (ADIPOQ). PPARγ and C/EBPα are the master regulators of adipogenesis that can crossregulate each other. Sterol response element-binding protein (SREBP1) is regulated by insulin and can regulate adipogenesis by inspiration the expression of PPARγ through adipogenesis. Kruppel-like transcription factor (KLF5) is activated by C/EBPβ/δ through the early stages of adipogenesis and then promotes the expression of PPARγ. KLF2 and GATA binding protein 2 (GATA2) are the anti-adipogenic transcription factors, which lead to adipogenesis repression through inhibition of the expression of PPARγ. Zinc finger protein 423 (Zfp423) regulates preadipocyte cell determination through regulation of PPARγ expression. 5—The red boxes indicated various significantly expressed miRNAs with regulatory effects on adipogenesis. 6—Fat deposition in chicken is mediated and regulated by different signaling pathways (purple boxes), including the PPAR signaling pathway and the cell junction pathways (focal adhesions, tight junction, ECM-receptor interaction, regulation of actin cytoskeleton). The cell junction-related pathways may mediate the PPAR signaling pathway after activating PPARγ. Then PPARγ upregulates the expression of lipogenic-related genes, such as FABP3, LPL. The steroid biosynthesis pathway through regulating the expression of genes, such as 24-dehydrocholesterol reductase (DHCR24) and NAD(P) dependent steroid dehydrogenase-like (NSDHL), might play a dominant role in fat deposition in chicken (). Open arrows and diamond arrows represented the stimulating and inhibition effects, respectively.

Text mining of the figure suggests these Homo sapiens genes: TG, LPL, GATA2, KLF2, FABP3, FABP4, ADIPOQ, DHCR24, NSDHL
